Causal activity model. Organism: Danio rerio.

1. activity of chtf18 [mutant phenotype: PMID 40028343]
   is causally upstream of or within T cell differentiation [mutant phenotype: PMID 40028343]

Gene products: chtf18

Model: T cell differentiation enabled by chtf18 Drer